Translational control in the brain via mTORC1 signaling and eIF4E‐dependent translation
Cell Type‐Specific mTORC1 Signaling and Translational Control in Synaptic Plasticity and Memory. Ziying Huang, et al. J Neurochem. 2025 Nov 14;169(11). PMC12617833, F1

Translational control in the brain via mTORC1 signaling and eIF4E‐dependent translation. Schematic of the core pathways regulating eIF4E‐dependent translation initiation in the brain, emphasizing upstream regulation by the mTORC1 and ERK pathways. mTORC1 controls translation by phosphorylating 4E‐BP2 and releasing its repression of eIF4E, and by modulating S6 activity. The ERK pathway promotes the translation of specific subsets of mRNA via MNK1/2‐mediated phosphorylation of eIF4E. Initiation of translation involves the formation of the eIF4F complex, consisting of eIF4E (a cap‐binding protein), eIF4G (a scaffolding protein), and eIF4A (an RNA helicase), at the mRNA's 5′ cap. Pharmacological inhibitors of the PI3K/AKT/mTORC1 and RAS/ERK pathways, which are commonly employed in translational neuroscience research to modulate protein synthesis and investigate disease mechanisms, are also shown. 4E‐BP2, eIF4E binding protein 2; AKT, protein kinase B; DEPTOR, DEP domain‐containing mTOR interacting protein; eIF4F, eukaryotic initiation factor 4F; ERK, extracellular signal‐regulated kinase; FKBP12, FK506‐binding protein 12; MEK, MAPK/ERK kinase; MLST8, mammalian lethal with SEC13 protein 8; MNK1/2, MAPK‐interacting kinase 1/2; PABP, poly(A)‐binding protein; PI3K, phosphoinositide 3‐kinase; PRAS40, proline‐rich AKT substrate of 40 kDa; PTEN, phosphatase and tensin homolog; RAF, Raf proto‐oncogene, serine/threonine kinase; RAS, RAS proto‐oncogene, GTPase; RHEB, RAS homolog enriched in brain; RPTOR, regulatory associated protein of mTOR; S6, ribosomal protein S6; S6K, ribosomal protein S6 kinase; TSC1/2, tuberous sclerosis complex 1/2

Possible Homo sapiens genes, matched automatically to the figure's text: PTEN, TSC2, TSC1, RHEB, MTOR, RPTOR, MLST8, DEPTOR, EIF4E
